MNXR145857: (S)-limonene,[reduced NADPH---hemoprotein reductase]:oxygen oxidoreductase (6-hydroxylating)

Reaction: (1S,5R)-carveol + [Oxidized NADPH---hemoprotein reductase] + H2O = (4S)-limonene + [Reduced NADPH---hemoprotein reductase] + O2
Not balanced or not checked.
EC numbers: 1.14.14.51 ((S)-limonene 6-monooxygenase)

The same reaction in each source database:
- KEGG R02468 ((S)-limonene,[reduced NADPH---hemoprotein reductase]:oxygen oxidoreductase (6-hydroxylating)): (S)-Limonene + Oxygen + [Reduced NADPH---hemoprotein reductase] <=> (-)-trans-Carveol + [Oxidized NADPH---hemoprotein reductase] + H2O
